Reaction: diphosphate(4-) (CHEBI:18361) + beta-D-fructofuranose 6-phosphate(2-) (CHEBI:57634) => hydrogenphosphate (CHEBI:43474) + D-fructofuranose 1,6-bisphosphate(4-) (CHEBI:49299)

Mechanism proposal 1 (rating 3 of 3): Fructose-6-phosphate's 1COH acts as the nucleophile to attack the terminal phosphate of PPi. Its nucleophilicity is increased by the action of Asp 206 which removes a hydrogen ion from the attacking hydroxyl, allowing a pentavalent phosphate transition state to form, stabilised by Mg2+ and several conserved residues at the active site (Gly 82, Arg 146, Thr 204 and Lys 203). Collapse of the transition state results in the overall phosphoryl transferfrom PPi to fructose-6-phosphate. It is still unclear the exact location and coordination of the magnesium ion due to not being present in the crystal structure.
Step 1. Asp206 deprotonates Fructose-6-phosphate's 1C hydroxyl. This increases its nucleophilicity to then attack the terminal PPi phosphate.
Step 2. Proton transfer from Asp206 to the phosphate group.
Chemical components: inferred reaction step, overall product formed, bimolecular nucleophilic substitution, overall reactant used, proton transfer
References: (PMID:12015149)

Catalytic residues:
- Asp177 (Asp177 in PDB 1kzh chain A, CATH 3.40.50.450): polar interaction
- Gly82 (Gly82 in PDB 1kzh chain A, CATH 3.40.50.450), main-N: electrostatic stabiliser, polar interaction
- Arg146 (Arg146 in PDB 1kzh chain A, CATH 3.40.50.450): electrostatic stabiliser, polar interaction
- Lys203 (Lys203 in PDB 1kzh chain A, CATH 3.40.50.450): electrostatic stabiliser, polar interaction
- Thr204 (Thr204 in PDB 1kzh chain A, CATH 3.40.50.450): electrostatic stabiliser, polar interaction
- Asp206 (Asp206 in PDB 1kzh chain A, CATH 3.40.50.450): activator, electrostatic stabiliser, polar interaction, proton acceptor, proton donor

The enzyme is diphosphate---fructose-6-phosphate 1-phosphotransferase (EC 2.7.1.90), M-CSA entry 653. Reference protein: pfp (P70826) of Borreliella burgdorferi (strain ATCC 35210 / DSM 4680 / CIP 102532 / B31) (Borrelia burgdorferi).
The Lyme disease causing Spirochete Borrelia burgdorferi uses pyrophosphate (PPi) rather than ATP as the source of phosphate for the phosphorylation of Fructose-6-phosphate to Fructose-1,6-bisphosphate in glycolysis. This strategy, common to many anaerobic bacteria, allows ATP to be conserved for other processes such as maintaining a proton gradient. The enzyme catalysing this process shares around 23% sequence identity to the E. coli PFK and many structural features differ between the two enzymes. However, the active sites do share a similar structure with conservation of key residues, so the mechanism of the reaction is almost certainly the same for each.
